PLEKHO1: innate immunity interactions
Curated in InnateDB. Organism: Homo sapiens.

AKT1 interacts with PLEKHO1 (physical association). two hybrid, PMID 17942896; pull down, PMID 17942896; anti tag coimmunoprecipitation, kidney cell line, PMID 17942896; affinity chromatography technology, PMID 17942896
AKT2 interacts with PLEKHO1 (physical association). pull down, PMID 17942896; anti tag coimmunoprecipitation, kidney cell line, PMID 17942896; affinity chromatography technology, PMID 17942896
AKT3 interacts with PLEKHO1 (physical association). pull down, kidney cell line, PMID 17942896; affinity chromatography technology, PMID 17942896
PLEKHO1 physically associates with PLEKHO1 (physical association; PLEKHO1 as self, PLEKHO1 as self). anti tag coimmunoprecipitation, kidney cell line, PMID 17942896; affinity chromatography technology, PMID 17942896